Reaction: 2 a reduced ferredoxin [iron-sulfur] cluster + 2 H(+) + O2 + 1-18:1-2-16:2-monogalactosyldiacylglycerol = 2 an oxidized ferredoxin [iron-sulfur] cluster + (2S)-1-O-(7Z,10Z)-hexadecadienoyl-2-O-linoleoyl-3-O-beta-D-galactopyranosyl-sn-glycerol + 2 H2O
Mass and charge balanced.
Compounds:
- a reduced ferredoxin [iron-sulfur] cluster (MNXM169; metacycM:Reduced-ferredoxins), Fe2S2*8, charge 1, SMILES [*][*][Fe+2]1([*][*])[S-2][Fe+3]([*][*])([*][*])[S-2]1
- H(+) (MNXM1; mnx:PROTON), H, charge 1, SMILES [H+]
- O2 (MNXM735438; chebi:15379), O2, charge 0, SMILES O=O
- 1-18:1-2-16:2-monogalactosyldiacylglycerol (MNXM7972; metacycM:CPD-8077), C43H76O10, charge 0, SMILES CCCCC/C=C\C/C=C\CCCCCC(=O)O[C@H](COC(=O)CCCCCCC/C=C\CCCCCCCC)CO[C@@H]1O[C@H](CO)[C@H](O)[C@H](O)[C@H]1O
- an oxidized ferredoxin [iron-sulfur] cluster (MNXM178; metacycM:Oxidized-ferredoxins), Fe2S2*8, charge 2, SMILES [*][*][Fe+3]1([*][*])[S-2][Fe+3]([*][*])([*][*])[S-2]1
- (2S)-1-O-(7Z,10Z)-hexadecadienoyl-2-O-linoleoyl-3-O-beta-D-galactopyranosyl-sn-glycerol (MNXM6594; chebi:83006), C43H74O10, charge 0, SMILES CCCCC/C=C\C/C=C\CCCCCCCC(=O)OC[C@H](CO[C@@H]1O[C@H](CO)[C@H](O)[C@H](O)[C@H]1O)OC(=O)CCCCC/C=C\C/C=C\CCCCC
- H2O (WATER; mnx:WATER), H2O, charge 0, SMILES [H]O[H]

The same reaction in each source database:
- MetaCyc: 1-18:1-2-16:2-monogalactosyldiacylglycerol + dioxygen + 2 a reduced ferredoxin [iron-sulfur] cluster + 2 H+ => 1-18:2-2-16:2-monogalactosyldiacylglycerol + 2 H2O + 2 an oxidized ferredoxin [iron-sulfur] cluster

Names: acyl-lipid (n+3)-(Z)-desaturase (ferredoxin)
EC numbers: 1.14.19.23 (acyl-lipid (n+3)-(Z)-desaturase (ferredoxin))
Source identifiers: MetaCyc RXN-8298
MetaNetX MNXR122235
